Relations of Homo sapiens ZNF671 in Comparative Toxicogenomics Database, through Pathway Commons
This database curates links between chemicals and genes. Its gene-to-gene pairs are inferred by rule, often only because both genes are linked to the same chemical, so the cited papers may not show a direct effect.

ZNF671 controls expression of HES1; HEY1.
ZNF671 is affected by (+)-catechin [PMID 24763279]; 2,2',5,5'-tetrachlorobiphenyl [PMID 36804509]; 5-aza-2'-deoxycytidine [PMID 36436566]; N(alpha)-methyl-L-tryptophan [PMID 31054353]; Resveratrol [PMID 23557933]; amphotericin B [PMID 20849824]; aristolochic acid A [PMID 33212167]; benzo[a]pyrene [PMID 27901495]; bisphenol A [PMID 31601247]; butanal [PMID 26079696]; cisplatin [PMID 20849824, 27392435]; cyclophosphamide [PMID 20849824]; disodium selenite [PMID 18175754]; ethyl methanesulfonate [PMID 23649840]; fonofos [PMID 22847954]; fulvestrant [PMID 31601247]; maleic acid [PMID 28392987]; methyl methanesulfonate [PMID 23649840]; parathion [PMID 22847954]; potassium chromate [PMID 22714537]; propanal [PMID 26079696]; sunitinib [PMID 31533062]; temozolomide [PMID 31758290]; terbufos [PMID 22847954].